DTTP biosynthesis in Glaesserella parasuis serovar 5 (strain SH0165) (Haemophilus parasuis)

Class: Pyrimidine metabolism

Member: Thymidylate synthase, gene thyA (HAPS_1458), UniProt B8F6S2, EC 2.1.1.45
  dUMP + (6R)-5,10-methylene-5,6,7,8-tetrahydrofolate = 7,8-dihydrofolate + dTMP [RHEA:12104]
  Location: Cytoplasm
  Function: Catalyzes the reductive methylation of 2'-deoxyuridine-5'-monophosphate (dUMP) to 2'-deoxythymidine-5'-monophosphate (dTMP) while utilizing 5,10-methylenetetrahydrofolate (mTHF) as the methyl donor and reductant in the reaction, yielding dihydrofolate (DHF) as a by-product. This enzymatic reaction provides an intracellular de novo source of dTMP, an essential precursor for DNA biosynthesis.
  Evidence for the pathway: by sequence model
